Organism: Homo sapiens
Assembly: Heterodimer

Components:
- SLC30A4 (Probable proton-coupled zinc antiporter SLC30A4, UniProt O14863), 1 copy
- SLC30A2 (Proton-coupled zinc antiporter SLC30A2, UniProt Q9BRI3), 1 copy

Ligands: Zinc2+ (CHEBI:29105)
Rhea reactions: RHEA:72627
Evidence: physical interaction evidence used in manual assertion (ECO:0000353); intact:EBI-16360013
References: PMID 33485965, PMID 25657003, PMID 25808614

Complex: ZNT2-ZNT4 proton-coupled zinc antiporter complex
Complex Portal accession: CPX-8442
Also called: SLC30A2-SLC30A4 zinc transporter complex

Proton-coupled zinc ion antiporter which is expressed in specialized secretory tissues, including the mammary gland where it imports Zn2+ into vesicles for secretion into milk during lactation. Relocates to the lysosomes and activates lysosomal-mediated cell death during early mammary gland involution. Associated with the inner mitochondrial membrane and acts as an auxiliary Zn2+ importer into mitochondria in mammary cells.

Properties: Forms a dimeric structure with four Zn2+ binding sites within each subunit. The transmembrane domain of each subunit undergoes a large structural rearrangement during the transport cycle. When in the inward-facing state, the higher cytosolic pH environment allows for high-affinity Zn2+ binding at the primary Zn2+ binding site. On moving to the outward-facing state, the primary Zn2+ binding site becomes exposed to the low pH environment of the insulin secretory granule and the subsequent protonation of site, most probably on two histidine residues, effectively reduce the Zn2+ affinity and promotes its release.

Gene Ontology: transmembrane transporter complex (GO:1902495); lysosomal membrane (GO:0005765); antiporter activity (GO:0015297); zinc ion transmembrane transporter activity (GO:0005385); zinc ion binding (GO:0008270)